ziprasidone
Rattus norvegicus, Comparative Toxicogenomics Database, MeSH C092292

Ziprasidone results in increased expression of mRNA:
- Cat, Hmox1, Nqo1 (PMID 32937854)

Interactions in context:
- ziprasidone results in decreased expression of and results in increased reduction of ALB protein (PMID 31400341)
- [N-(2-(4-(2-methoxyphenyl)-1-piperazinyl)ethyl)-N-(2-pyridinyl)cyclohexanecarboxamide binds to and results in decreased activity of HTR1A protein] which results in increased susceptibility to ziprasidone (PMID 15996562)

Effects on cell and tissue processes:
- 1-(2-methoxyphenyl)-4-(4-(2-phthalimido)butyl)piperazine inhibits the reaction [ziprasidone inhibits the reaction [Rotenone results in increased negative regulation of cellular metabolic process]], in PC12 Cells (PMID 32937854)
- ziprasidone inhibits the reaction [Rotenone results in increased negative regulation of cellular metabolic process], in PC12 Cells (PMID 32937854)
- ziprasidone results in increased positive regulation of protein localization to nucleus, in PC12 Cells (PMID 32937854)
- [ziprasidone results in increased positive regulation of protein localization to nucleus] which affects the localization of NFE2L2 protein, in PC12 Cells (PMID 32937854)
- ziprasidone inhibits the reaction [Rotenone results in increased positive regulation of reactive oxygen species biosynthetic process], in PC12 Cells (PMID 32937854)
